# ppb1

Organism: Schizosaccharomyces pombe
Source: Gene Ontology annotations (PomBase)

Targets (2):
- prz1 (SPAC4G8.13c), calcineurin-responsive transcription factor Prz1: target of phosphoprotein phosphatase activity, direct assay, PMID 15657058; target of calcium-dependent protein serine/threonine phosphatase activity, mutant phenotype, during or as part of cellular response to calcium ion, PMID 25081204
- cdc15 (SPAC20G8.05c), F-BAR domain protein Cdc15: target of phosphoprotein phosphatase activity, direct assay, during or as part of positive regulation of cytokinesis, actomyosin contractile ring assembly, PMID 33357436

Regulator gene: SPBP4H10.04, calcium-dependent serine/threonine protein phosphatase calcineurin catalytic subunit Ppb1
